trametinib
Type: chemical
Organism: Homo sapiens
Identifier: CHEBI:75998

Targets:
trametinib (chemical) down-regulates the activity of MAP2K1 by chemical inhibition. PMID 26347206
trametinib (chemical) down-regulates MAP2K1 by chemical inhibition. Other
trametinib (chemical) down-regulates MAP2K2 by chemical inhibition. Other
trametinib (chemical) down-regulates the activity of MAP2K2 by chemical inhibition. PMID 26347206
trametinib (chemical) down-regulates the activity of MEK1/2 (protein family) by chemical inhibition. PMID 26347206, PMID 25487801
trametinib (chemical) down-regulates MEK1/2 (protein family) by chemical inhibition. Other